NcRNA

Organism: Bacillus subtilis 168
Source: SubtiWiki functional category

Parent categories: Groups of genes

Sub-categories: tmRNA; Small cytoplasmatic RNA

Genes and their functions:
- bsrA (BSU_misc_RNA_41): antagonist of sigA
- bsrB (BSU_misc_RNA_32): antagonist of sigA
- ssrA (BSU_misc_RNA_55): trans-translation
- scr (BSU_misc_RNA_2): presecretory protein translocation
- rnpB (BSU_misc_RNA_35): cleavage of precursor sequences from the 5 ends of pre-tRNAs
- S1290: control of osmolyte uptake
- S357 (new_1077024_1077320_c)
- SR4: protection of the cell
- SR7P (new_3036310_3036529_c): control of rpsD expression, control of RNase Y activity
- arrA (new_24_297_c): control of the dnaA-dnaN operon
- as-comK (new_1116857_1117712_c): control of genetic competence under stress conditions
- fsrA (BSU_misc_RNA_69)
- phoS (new_2975948_2976067_c): control of phoP translation
- rnaC (BSU_misc_RNA_82): control of abrB-mediated heterogeneity
- rosA: regulator of small RNA
- roxS (BSU_misc_RNA_67): control of ytdI, sucC-sucD, and yflS expression
- rrcM: control of central metabolism
- sr1 (BSU_14629): control of arginine metabolism, glycolysis, and sporulation
- SR5 (BSU_misc_RNA_74): control of bsrE toxin expression
- SR6
- as-bsrH: control fo bsrH expression
- bsrH (BSU_26055)
- ratA (BSU_misc_RNA_81): control of txpA toxin expression
- yonT (BSU_21000): unknown
- bsrC: unknown
- bsrD: unknown
- bsrF
- bsrH (BSU_26055)
- surA (BSU_misc_RNA_72)
- surC
- yuzK (BSU_32719): unknown
